EC 3.4.24.86: ADAM 17 endopeptidase (BRENDA) (part 2 of 14)
Reaction: Narrow endopeptidase specificity. Cleaves Pro-Leu-Ala-Gln-Ala-/-Val-Arg-Ser-Ser-Ser in the membrane-bound, 26-kDa form of tumor necrosis factor alpha (TNFalpha). Similarly cleaves other membrane-anchored, cell-surface proteins to 'shed' the extracellular domains
Natural substrates and products in Homo sapiens: TNF-alpha + H2O -> soluble TNF-alpha (membrane-bound tumor necrosis factor alpha undergoes proteolysis) [Buxbaum 1998]; TNF-alpha + H2O -> soluble TNF-alpha [Milla 1999]; ectodomain shedding of the hypoxia-induced carbonic anhydrase IX is a metalloprotease-dependent process regulated by TACE/ADAM17 [Zatovicova 2005]; glycoprotein Ibalpha + H2O -> ? (ADAM17 is the key enzyme mediating shedding of glycoprotein Ibalpha) [Bergmeier 2004]; Alzheimer's disease amyloid precursor protein + H2O -> ? (TACE is involved in shedding of Alzheimer's disease amyloid precursor protein) [Allinson 2004]; TACE is not involved in shedding of angiotensin converting enzyme [Allinson 2004]; TACE may have a role in phorbol myristate acetate-induced shedding of epiregulin [Hinkle 2004]; receptor tyrosine kinase c-Kit + H2O -> ? (ADAM-17 controls mast cell survival by regulating shedding and surface expression of c-Kit) [Cruz 2004]; preadipocyte factor 1 + H2O -> ? (TACE is the major protease responsible for conversion of membrane-bound Pref-1 to the biologically active diffusible form) [Wang 2006]; proTNF-alpha + H2O -> soluble TNF-alpha + 9000 Da membrane-bound fragment of TNF-alpha [Yu 2010]; Notch 1 + H2O -> ? (ADAM17 is required for Notch1 receptor proteolysis in NSCLC cells in vitro and in vivo) [Baumgart 2010]; vasorin + H2O -> soluble vasorin + ? [Malapeira 2011]; analysis of ADAM cognate substrates reveals that glycosylation is often present in the vicinity of the scissile bond [Minond 2012]; soluble intercellular cell adhesion molecule 1 + H2O -> ? [Rizza 2015]; soluble interleukin 6 receptor + H2O -> ? [Rizza 2015]; soluble tumor necrosis factor receptor 1 + H2O -> ? [Rizza 2015]; soluble vascular cell adhesion molecule 1 + H2O -> ? [Rizza 2015]; interleukin-1 receptor II + H2O -> ? [Duesterhoeft 2015]; interleukin-6 receptor + H2O -> ? [Duesterhoeft 2015, Groth 2016]; transforming growth factor alpha + H2O -> ? [Duesterhoeft 2015]; tumor necrosis factor alpha + H2O -> ? [Duesterhoeft 2015]; tumor necrosis factor alpha receptor I + H2O -> ? [Duesterhoeft 2015]; amphiregulin + H2O -> ? [Groth 2016, Qian 2016, Knapinska 2015]; CX3CL1 + H2O -> ? [Groth 2016, Qian 2016]; junctional adhesion molecule A + H2O -> ? [Groth 2016]; L-selectin + H2O -> ? [Groth 2016, Qian 2016]; syndecan-1 + H2O -> ? [Groth 2016]; syndecan-4 + H2O -> ? [Groth 2016]; TGFalpha + H2O -> ? [Groth 2016, Qian 2016]; amyloid precursor protein + H2O -> soluble amyloid precursor protein alpha fragment + C83 [Qian 2016]
Natural substrates and products in Homo sapiens: betacellulin + H2O -> ? [Qian 2016, Knapinska 2015]; CD44 + H2O -> ? [Qian 2016]; CXCR2 + H2O -> ? [Qian 2016]; epiregulin + H2O -> ? [Qian 2016]; HB-EGF + H2O -> ? [Qian 2016, Knapinska 2015]; interleukin 1 receptor + H2O -> ? [Qian 2016]; interleukin 1alpha/beta + H2O -> ? [Qian 2016]; interleukin 6 + H2O -> ? [Qian 2016]; interleukin 6 receptor + H2O -> ? [Qian 2016]; N-cadherin + H2O -> ? [Qian 2016]; NCAM + H2O -> ? [Qian 2016]; TNFalpha + H2O -> ? [Qian 2016]; intercellular adhesion molecule 1 + H2O -> soluble intercellular adhesion molecule 1 + ? [Arai 2018]; MHC class I polypeptide-related sequence A + H2O -> soluble MHC class I polypeptide-related sequence A + ? [Arai 2018]; pro-TNF-alpha + H2O -> soluble TNF-alpha + ? [Li 2019, Pavlenko 2019, Yoneyama 2017, Knapinska 2015]; interleukin 6 receptor + H2O -> soluble interleukin 6 receptor + ? [Pavlenko 2019]; CD23 + H2O -> ? [Yoneyama 2017]; pro-TGF-alpha + H2O -> soluble TGF-alpha + ? [Yoneyama 2017, Knapinska 2015]; discoidin domain receptor 1 + H2O -> ? [Knapinska 2015]; heregulin + H2O -> ? [Knapinska 2015]; protein tyrosine kinase 7 + H2O -> ? [Knapinska 2015]; TNF receptor 1a + H2O -> ? [Knapinska 2015]
Substrates and products in Homo sapiens: proTNF-alpha + H2O -> soluble TNF-alpha (membrane-bound tumor necrosis factor alpha undergoes proteolysis) [Buxbaum 1998]; transforming growth factor alpha + H2O -> ? [Buxbaum 1998, Cerretti 1999, Milla 1999, Moss 1999, Satoh 1999, Becherer 2000, Brou 2000, Doedens 2000, Gottschalk 2000, Reddy 2000, Satoh 2000, Schloendorff 2000, Zhang 2000, Garton 2001, Holms 2001, Lee 2001, Moss 2001, Rabinowitz 2001, Skovronsky 2001, Tsou 2001, Vincent 2001, Xue 2001, Black 2002, Jin 2002, Kottirsch 2002]; transforming growth factor alpha + H2O -> ? [Lee 2002, Mohan 2002, Parkin 2002, Sunnarborg 2002, Xu 2002]; proTNF-alpha + H2O -> soluble TNF-alpha (product: release of membrane-bound TNF-alpha) [Cerretti 1999]; proTNF-alpha + H2O -> soluble TNF-alpha (product: release of proTNFalpha from cellular membranes) [Milla 1999]; proTNF-alpha + H2O -> soluble TNF-alpha [Moss 1999, Nelson 1999, Satoh 1999, Becherer 2000, Brou 2000, Doedens 2000, Gottschalk 2000, Reddy 2000, Satoh 2000, Schloendorff 2000, Zhang 2000, Garton 2001, Holms 2001, Lee 2001, Moss 2001, Rabinowitz 2001, Skovronsky 2001, Tsou 2001, Vincent 2001, Xue 2001, Black 2002, Jin 2002, Kottirsch 2002, Lee 2002, Mohan 2002]; proTNF-alpha + H2O -> soluble TNF-alpha [Parkin 2002, Sunnarborg 2002, Xu 2002, Canault 2007, Walcheck 2006, Qu 2007, Obeid 2007, Solomon 2007, Ingram 2006, Lee 2011]; beta-amyloid precursor protein + H2O -> ? (shedding) [Nelson 1999]; L-selectin + H2O -> ? (shedding) [Nelson 1999]; p75 tumour necrosis factor receptor + H2O -> ? (shedding) [Nelson 1999, Reddy 2000]; transforming growth factor alpha + H2O -> ? (TGF alpha shedding) [Nelson 1999]; beta-amyloid precursor protein + H2O -> ? (alpha-secretase processing) [Doedens 2000]; L-selectin + H2O -> ? (regulates plasma membrane composition and releases soluble signaling molecules and receptors from cells) [Doedens 2000]; interleukin (IL)-1R-II + H2O -> ? [Reddy 2000, Black 2002]; L-selectin + H2O -> ? [Reddy 2000, Schloendorff 2000, Lee 2002, Mohan 2002, Xu 2002, Walcheck 2006, Schaff 2008, Wang 2010]; TACE is a multidomain, type I transmembrane protein, contains a pro-domain which is removed by proteolysis to generate the active enzyme and a zinc-dependent metalloprotease catalytic domain, TACE cleaves peptides containing the sequence of the processing site at the physiolocically relevant peptide bond [Reddy 2000]; p55 TNFR1 + H2O -> ? [Reddy 2000, Rabinowitz 2001, Xue 2001, Black 2002, Mohan 2002]; beta-amyloid precursor protein + H2O -> ? [Schloendorff 2000]
Substrates and products in Homo sapiens: p75 tumour necrosis factor receptor + H2O -> ? [Schloendorff 2000, Xue 2001, Huang 2007, Walcheck 2006, Obeid 2007]; fractalkine + H2O -> ? (FK, CX3CL1) [Garton 2001, Tsou 2001, Mohan 2002]; interleukin-6-receptor + H2O -> ? [Garton 2001, Lee 2002, Mohan 2002]; 75kDaTNFR2 + H2O -> ? [Rabinowitz 2001, Xue 2001, Mohan 2002, Xu 2002]; beta-amyloid precursor protein + H2O -> ? (Alzheimer amyloid precursor protein) [Skovronsky 2001, Black 2002, Mohan 2002, Parkin 2002, Xu 2002]; beta-amyloid precursor protein + H2O -> ? (APP) [Skovronsky 2001, Mohan 2002]; cellular prion protein PrPc + H2O -> ? [Vincent 2001, Mohan 2002]; 4',5'-dimethoxyfluoresceinyl-SPLAQAVRSSSR-cys(4-(3-succinimid-1-yl)fluorescein)-NH2 + H2O -> ? [Jin 2002]; LAQAVRSSSR + H2O -> ? (fluorimetric assay for TACE, fluorogenic substrate, a 10-amino-acid peptide capped with an o-aminobenzoyl group on the N-terminal end and with a 3-(2,4-dinitrophenyl)-L-2,3-diaminopropionic amide group on the C-terminal end, enzymatic conversion of the substrate results in a fluorescence enhancement of 11fold) [Jin 2002]; Mca-PLAQAV-N-3-(2,4-dinitrophenyl)-L-2,3-diaminopropionyl amide-RSSSR-NH2 + H2O -> ? [Jin 2002]; o-aminobenzoyl-LAQVARSSSR-N-3-(2,4-dinitrophenyl)-L-2,3-diaminopropionyl diaminopropionic amide is no substrate [Jin 2002]; NH2-LAQAVRSSSR-OH + H2O -> ? (uncapped counterpart of the fluorogenic substrate) [Jin 2002]; o-aminobenzoyl-LAQAFRSSSR-N-3-(2,4-dinitrophenyl)-L-2,3-diaminopropionyl amide + H2O -> o-aminobenzoyl-LAQA + FRSSSR-N-3-(2,4-dinitrophenyl)-L-2,3-diaminopropionyl amide (enzymatic cleavage 22%) [Jin 2002]; o-aminobenzoyl-LAQAIRSSSR-N-3-(2,4-dinitrophenyl)-L-2,3-diaminopropionyl amide + H2O -> o-aminobenzoyl-LAQA + IRSSSR-N-3-(2,4-dinitrophenyl)-L-2,3-diaminopropionyl amide (enzymatic cleavage 66%) [Jin 2002]; o-aminobenzoyl-LAQALRSSSR-N-3-(2,4-dinitrophenyl)-L-2,3-diaminopropionyl amide + H2O -> o-aminobenzoyl-LAQA + LRSSSR-N-3-(2,4-dinitrophenyl)-L-2,3-diaminopropionyl amide (enzymatic cleavage 92%) [Jin 2002]; o-aminobenzoyl-LAQAVRSSSR-N-3-(2,4-dinitrophenyl)-L-2,3-diaminopropionyl amide + H2O -> o-aminobenzoyl-LAQA + VRSSSR-N-3-(2,4-dinitrophenyl)-L-2,3-diaminopropionyl amide (enzymatic cleavage 90%) [Jin 2002]; o-aminobenzoyl-LAQFVRSSSR-N-3-(2,4-dinitrophenyl)-L-2,3-diaminopropionyl amide + H2O -> o-aminobenzoyl-LAQF + RSSSR-N-3-(2,4-dinitrophenyl)-L-2,3-diaminopropionyl amide (enzymatic cleavage 39%) [Jin 2002]; o-aminobenzoyl-LAQGVRSSSR-N-3-(2,4-dinitrophenyl)-L-2,3-diaminopropionyl amide + H2O -> o-aminobenzoyl-LAQG + VRSSSR-N-3-(2,4-dinitrophenyl)-L-2,3-diaminopropionyl amide (enzymatic cleavage 11%) [Jin 2002]
Substrates and products in Homo sapiens: o-aminobenzoyl-LAQLVRSSSR-N-3-(2,4-dinitrophenyl)-L-2,3-diaminopropionyl amide + H2O -> o-aminobenzoyl-LAQL + VRSSSR-N-3-(2,4-dinitrophenyl)-L-2,3-diaminopropionyl amide (enzymatic cleavage 34%) [Jin 2002]; o-aminobenzoyl-LAQVARSSSR-N-3-(2,4-dinitrophenyl)-L-2,3-diaminopropionyl amide + H2O -> o-aminobenzoyl-LAQVA + RSSSR-N-3-(2,4-dinitrophenyl)-L-2,3-diaminopropionyl amide (enzymatic cleavage 19%) [Jin 2002]; fractalkine + H2O -> ? [Lee 2002]; HER-4 Jma + H2O -> ? [Lee 2002]; c-KLR + H2O -> ? [Mohan 2002]; CD30 + H2O -> ? [Mohan 2002]; GHR + H2O -> ? [Mohan 2002]; KL-1 + H2O -> ? [Mohan 2002]; macrophage colony-stimulating factor receptor M-CSFR + H2O -> ? [Mohan 2002]; 4-dinitrophenyl)-L-2,3-diaminopropionyl diaminopropionic amide-PChaGC(Me)HK(NMA)-NH2 is not cleaved at all by TACE [Mohan 2002]; notch 1 receptor + H2O -> ? [Mohan 2002]; RANKL + ? -> ? [Mohan 2002]; TRANCE + H2O -> ? [Mohan 2002]; amphiregulin is no substrate [Sunnarborg 2002]; TACE is the only enzyme confirmed to process TNF-alpha in vitro and in vivo [Xu 2002]; glycoprotein Ibalpha + H2O -> ? [Bergmeier 2004, Brill 2009]; Alzheimer's disease amyloid precursor protein + H2O -> ? [Allinson 2004]; pro amphiregulin + H2O -> ? (TACE is capable of cleaving both N- and C-terminal sites in the pro-amphiregulin ectodomain) [Hinkle 2004]; pro heparin-binding epidermal growth factor + H2O -> ? (purified soluble TACE cleaves a single site in the juxtamembrane stalk of pro heparin-binding epidermal growth factor) [Hinkle 2004]; receptor tyrosine kinase c-Kit + H2O -> ? [Cruz 2004]; a comparison of the binding sites of matrix metalloproteinases and tumor necrosis factor-alpha converting enzyme [Lukacova 2005]; preadipocyte factor 1 + H2O -> ? [Wang 2006]; protein C receptor + H2O -> ? [Canault 2007]; tumour necrosis factor receptor-1 + H2O -> ? [Canault 2007]; tumour necrosis factor receptor-2 + H2O -> ? [Canault 2007]; 26 kDa proTNF-alpha + H2O -> 17 kDa soluble TNF-alpha + ? [Huang 2007]; (7-methoxycoumarin-4-yl)-acetyl-Pro-Leu-Ala-Gln-Ala-Val-[N-3-[2,4-dinitrophenyl]-L-2,3-diaminopropionyl]-Arg-Ser-Ser-Ser-Arg-NH2 + H2O -> ? [Chun 2008]; endothelial protein C receptor + H2O -> ? [Qu 2007]; amyloid-protein precursor + H2O -> ? [Obeid 2007]; intercellular cell adhesion molecule-1 + H2O -> ? [Obeid 2007]; transforming growth factor-alpha + H2O -> ? [Obeid 2007]; vascular cellular adhesion molecule-1 + H2O -> ? [Obeid 2007]; (7-methoxycoumarin-4-yl)-acetyl-SPLAQAVRSSSRK-(2,4-dinitrophenyl)-NH2 + H2O -> ? [Solomon 2007]
Substrates and products in Homo sapiens: (7-methoxycoumarin-4-yl)-acetyl-KSPLAQA-VRSSSRK(2,4-dinitrophenyl)-NH2 + H2O -> ? [Ingram 2006]; acetyl-SPLAQAVRSSSR-COOH + H2O -> acetyl-SPLAQA + VRSSSR-COOH [Ingram 2006]; protein in the absence of salt or inhibitor shows a rapid and specific autocleavage between residues Y352-V353 which resides within the surrounding sequence TLGLAYVGSPRN [Ingram 2006]; affinity for TACE is measured by an internally quenched peptide substrate with its sequence derived from the pro-TNF-alpha cleavage site using a catalytic domain of recombinant human TACE enzyme [Mazzola 2008]; soluble TNF-alpha receptor type 1 + H2O -> ? [Serwin 2008]; 7-methoxycoumarin-4-(yl)acetyl-Pro-Leu-Ala-Gln-Ala-Val-Arg-Ser-Ser-Ser-N-3-(2,4-dinitrophenyl)-L-2,3-diaminopropionyl-Arg-NH2 + H2O -> ? (an internally quenched peptide substrate is used) [Zhu 2008]; soluble TNF + H2O -> ? [Morange 2008]; soluble TNF receptor 1 + H2O -> ? [Morange 2008]; soluble TNF receptor 2 + H2O -> ? [Morange 2008]; amphiregulin + H2O -> ? [Hung 2008]; heparin-binding epidermal growth factor-like growth factor + H2O -> ? [Hung 2008]; 7-methoxycoumarin-4-yl-acetyl-Lys-Pro-Leu-Gly-Pro-Leu-N-3-(2,4-dinitrophenyl)-L-2,3-diaminopropionyl-Ala-Arg + H2O -> ? [Willems 2010]; pN-collagen I substrate + H2O -> ? [Willems 2010]; FcalphaR + H2O -> ? (i.e. Fc receptor for immunoglobulin A) [Peng 2010]; glycoprotein V + H2O -> ? [Brill 2009]; heparin-binding EGF-like growth factor + H2O ADAM17 may be involved in heparin-binding EGF-like growth factor cleavage in response to injury; products: (not stated) [Yin 2009]; MHC class I-related chain + H2O -> ? (i.e. transmembrane protein expressed in pathological conditions, ligands for the activating receptor NKG2D found on cytotoxic lymphocytes. The recruitment of both enzyme and substrate to detergent-resistant membrane microdomains is crucial for efficient proteolysis) [Boutet 2009]; CD30 + H2O -> ? (shedding of CD30 upon inhibition of the proteasome is catalyzed by ADAM17) [Vahdat 2010]; (7-methoxycoumarin-4-yl)acetyl-Ser-Pro-Leu-Ala-Gln-Ala-Val-Arg-Ser-Ser-Ser-Arg-Lys(Dnp)-NH2 + H2O -> ? [Zhao 2011]; Dpa-SPLAQAVRSSSR-NH2 + H2O -> ? [Zhao 2011]; CSF-1 receptor + H2O -> ? (TACE cleaves the receptor between residues Gln503 and Ser504. Replacement of fourteen residues at the end of the CSF-1 extracellular domain blocks TACE cleavage) [Vahidi 2014]; CD16b + H2O -> ? (human IgG Fc receptor CD16, i.e. FcgammaRIII. CD16b plasma levels are significantly decreased in patients administered a selective inhibitor targeting the metalloproteases ADAM10 and ADAM17. Inhibition of ADAM17 significantly blocks the cleavage of CD16b following neutrophil activation and apoptosis) [Wang 2013]

References:
[Buxbaum 1998] Buxbaum, J.D.; Liu, K.N.; Luo, Y.; Slack, J.L.; Stocking, K.L.; Peschon, J.J.; Johnson, R.S.; Castner, B.J.; Cerretti, D.P.; Black, R.A. Evidence that tumor necrosis factor alpha converting enzyme is involved in regulated alpha-secretase cleavage of the Alzheimer amyloid protein precursor (1998), J. Biol. Chem., 273, 27765-27767.
[Cerretti 1999] Cerretti, D.P. Characterization of the tumor necrosis factor alpha-converting enzyme, TACE/ADAM17 (1999), Biochem. Soc. Trans., 27, 219-223.
[Milla 1999] Milla, M.E.; Leesnitzer, M.A.; Moss, M.L.; Clay, W.C.; Carter, H.L.; Miller, A.B.; Su, J.L.; Lambert, M.H.; Willard, D.H.; Sheeley, D.M.; Kost, T.A.; Burkhart, W.; Moyer, M.; Blackburn, R.K.; Pahel, G.L.; Mitchell, J.L.; Hoffman, C.R.; Becherer, J.D. Specific sequence elements are required for the expression of functional tumor necrosis factor-alpha-converting enzyme (TACE) (1999), J. Biol. Chem., 274, 30563-30570.
[Moss 1999] Moss, M.; Becherer, J.D.; Milla, M.; Pahel, G.; Lambert, M.; Andrews, R.; Frye, S.; Haffner, C.; Cowan, D.; Maloney, P.; Dixon, E.P.; Jansen, M.; Vitek, M.P.; Mitchell, J.; Leesnitzer, T.; Warner, J.; Conway, J.; Bickett, D.M.; Bird, M.; Priest, R.; Reinhard, J.; Lin, P. TNF.alpha. converting enzyme (1999), Metalloproteinases as targets for anti-inflammatory drugs, (Bottomley, K. M. K; Bradshaw, D. ; Nixon, J. S. eds. ), , 187-203.
[Nelson 1999] Nelson, K.K.; Schlondorff, J.; Blobel, C.P. Evidence for an interaction of the metalloprotease-disintegrin tumor necrosis factor alpha convertase (TACE) with mitotic arrest deficient 2 (MAD2), and of the metalloprotease-disintegrin MDC9 with a novel MAD2-related protein, MAD2.beta (1999), Biochem. J., 343, 673-680.
[Satoh 1999] Satoh, M.; Nakamura, M.; Saitoh, H.; Satoh, H.; Maesawa, C.; Segawa, I.; Tashiro, A.; Hiramori, K. Tumor necrosis factor-.alpha.-converting enzyme and tumor necrosis factor-.alpha. in human dilated cardiomyopathy (1999), Circulation, 99, 3260-3265.
[Becherer 2000] Becherer, J.D.; Lambert, M.H.; Andrews, R.C. The tumor necrosis factor-alpha converting enzyme (2000), Handbook of Experimental Pharmacology, (von der Helm, K. ; Korant, B. C. ; Cheronis, J. C. eds. ), 140, 235-258.
[Brou 2000] Brou, C.; Logeat, F.; Gupta, N.; Bessia, C.; LeBail, O.; Doedens, J.R.; Cumano, A.; Roux, P.; Black, R.A.; Israel, A. A novel proteolytic cleavage involved in notch signaling: the role of the disintegrin-metalloprotease TACE (2000), Mol. Cell, 5, 207-216.
[Doedens 2000] Doedens, J.R.; Black, R.A. Stimulation-induced down-regulation of tumor necrosis factor-alpha converting enzyme (2000), J. Biol. Chem., 275, 14598-14607.
[Gottschalk 2000] Gottschalk, C.; Malberg, K.; Arndt, M.; Schmitt, J.; Roessner, A.; Schultze, D.; Kleinstein, J.; Ansorge, S. Matrix metalloproteinases and TACE play a role in the pathogenesis of endometriosis (2000), Adv. Exp. Med. Biol., 477, 483-486.
[Reddy 2000] Reddy, P.; Slack, J.L.; Davis, R.; Cerretti, D.P.; Kozlosky, C.J.; Blanton, R.A.; Shows, D.; Peschon, J.J.; Black, R.A. Functional analysis of the domain structure of tumor necrosis factor-alpha converting enzyme (2000), J. Biol. Chem., 275, 14608-14614.
[Satoh 2000] Satoh, M.; Nakamura, M.; Satoh, H.; Saitoh, H.; Segawa, I.; Hiramori, K. Expression of tumor necrosis factor-alpha-converting enzyme and tumor necrosis factor-alpha in human myocarditis (2000), J. Am. Coll. Cardiol., 36, 1288-1294.
[Schloendorff 2000] Schloendorff, J.; Becherer, J.D.; Blobel, C.P. Intracellular maturation and localization of the tumor necrosis factor alpha convertase (TACE) (2000), Biochem. J., 347, 131-138.
[Zhang 2000] Zhang, Y.; Jiang, J.; Black, R.A.; Baumann, G.; Frank, S.J. Tumor necrosis factor-alpha converting enzyme (TACE) is a growth hormone binding protein (GHBP) sheddase: the metalloprotease TACE/ADAM-17 is critical for (PMA-induced) GH receptor proteolysis and GHBP generation (2000), Endocrinology, 141, 4342-4348.
[Garton 2001] Garton, K.J.; Gough, P.J.; Blobel, C.P.; Murphy, G.; Greaves, D.R.; Dempsey, P.J.; Raines, E.W. Tumor necrosis factor-alpha-converting enzyme (ADAM17) mediates the cleavage and shedding of fractalkine (CX3CL1) (2001), J. Biol. Chem., 276, 37993-38001.
[Holms 2001] Holms, J.; Mast, K.; Marcotte, P.; Elmore, I.; Li, J.; Pease, L.; Glaser, K.; Morgan, D.; Michaelides, M.; Davidsen, S. Discovery of selective hydroxamic acid inhibitors of tumor necrosis factor-alpha converting enzyme (2001), Bioorg. Med. Chem. Lett., 11, 2907-2910.
[Lee 2001] Lee, M.H.; Knauper, V.; Becherer, J.D.; Murphy, G. Full-Length and N-TIMP-3 display equal inhibitory activities toward TNF-alpha convertase (2001), Biochem. Biophys. Res. Commun., 280, 945-950.
[Moss 2001] Moss, M.L.; White, J.M.; Lambert, M.H.; Andrews, R.C. TACE and other ADAM proteases as targets for drug discovery (2001), Drug Discov. Today, 6, 417-426.
[Rabinowitz 2001] Rabinowitz, M.H.; Andrews, R.C.; Becherer, J.D.; Bickett, D.M.; Bubacz, D.G.; Conway, J.G.; Cowan, D.J.; Gaul, M.; Glennon, K.; Lambert, M.H.; Leesnitzer, M.A.; McDougald, D.L.; Moss, M.L.; Musso, D.L.; Rizzolio, M.C. Design of selective and soluble inhibitors of tumor necrosis factor-alpha converting enzyme (TACE) (2001), J. Med. Chem., 44, 4252-4267.
[Skovronsky 2001] Skovronsky, D.M.; Fath, S.; Lee, V.M.Y.; Milla, M.E. Neuronal localization of the TNFalpha converting enzyme (TACE) in brain tissue and its correlation to amyloid plaques (2001), J. Neurobiol., 49, 40-46.
[Tsou 2001] Tsou, C.L.; Haskell, C.A.; Charo, I.F. Tumor necrosis factor-alpha-converting enzyme mediates the inducible cleavage of fractalkine (2001), J. Biol. Chem., 276, 44622-44626.
[Vincent 2001] Vincent, B.; Paitel, E.; Saftig, P.; Frobert, Y.; Hartmann, D.; De Strooper, B.; Grassi, J.; Lopez-Perez, E.; Checler, F. The disintegrins ADAM10 and TACE contribute to the constitutive and phorbol ester-regulated normal cleavage of the cellular prion protein (2001), J. Biol. Chem., 276, 37743-37746.
[Xue 2001] Xue, C.B.; He, X.; Corbett, R.L.; Roderick, J.; Wasserman, Z.R.; Liu, R.Q.; Jaffee, B.D.; Covington, M.B.; Qian, M.; Trzaskos, J.M.; Newton, R.C.; Magolda, R.L.; Wexler, R.R.; Decicco, C.P. Discovery of macrocyclic hydroxamic acids containing biphenylmethyl derivatives at P1', a series of selective TNF-alpha converting enzyme inhibitors with potent cellular activity in the inhibition of TNF-alpha release (2001), J. Med. Chem., 44, 3351-3354.
[Black 2002] Black, R.A. Tumor necrosis factor-alpha converting enzyme (2002), Int. J. Biochem. Cell Biol., 34, 1-5.
[Jin 2002] Jin, G.; Huang, X.; Black, R.; Wolfson, M.; Rauch, C.; McGregor, H.; Ellestad, G.; Cowling, R. A Continuous fluorimetric assay for tumor necrosis factor-alpha converting enzyme (2002), Anal. Biochem., 302, 269-275.
[Kottirsch 2002] Kottirsch, G.; Koch, G.; Feifel, R.; Neumann, U. beta-aryl-succinic acid hydroxamates as dual inhibitors of matrix metalloproteinases and tumor necrosis factor alpha converting enzyme (2002), J. Med. Chem., 45, 2289-2293.
[Lee 2002] Lee, M.H.; Verma, V.; Maskos, K.; Nath, D.; Knauper, V.; Dodds, P.; Amour, A.; Murphy, G. Engineering N-terminal domain of tissue inhibitor of metalloproteinase (TIMP)-3 to be a better inhibitor against tumour necrosis factor-alpha-converting enzyme (2002), Biochem. J., 364, 227-234.
[Mohan 2002] Mohan, M.J.; Seaton, T.; Mitchell, J.; Howe, A.; Blackburn, K.; Burkhart, W.; Moyer, M.; Patel, I.; Waitt, G.M.; Becherer, J.D.; Moss, M.L.; Milla, M.E. The tumor necrosis factor-alpha converting enzyme (TACE): A unique metalloproteinase with highly defined substrate selectivity (2002), Biochemistry, 41, 9462-9469.
[Parkin 2002] Parkin, E.T.; Trew, A.; Christie, G.; Faller, A.; Mayer, R.; Turner, A.J.; Hooper, N.M. Structure-activity relationship of hydroxamate-based inhibitors on the secretases that cleave the amyloid precursor protein, angiotensin converting enzyme, CD23, and pro-tumor necrosis factor-alpha (2002), Biochemistry, 41, 4972-4981.
[Sunnarborg 2002] Sunnarborg, S.W.; Hinkle, C.L.; Stevenson, M.; Russell, W.E.; Raska, C.S.; Peschon, J.J.; Castner, B.J.; Gerhart, M.J.; Paxton, R.J.; Black, R.A.; Lee, D.C. Tumor necrosis factor-alpha converting enzyme (TACE) regulates epidermal growth factor receptor ligand availability (2002), J. Biol. Chem., 277, 12838-12845.
[Xu 2002] Xu, H.; Uysal, K.T.; Becherer, J.D.; Arner, P.; Hotamisligil, G.S. Altered tumor necrosis factor-alpha (TNF-alpha) processing in adipocytes and increased expression of transmembrane TNF-alpha in obesity (2002), Diabetes, 51, 1876-1883.
[Zatovicova 2005] Zatovicova, M.; Sedlakova, O.; Svastova, E.; Ohradanova, A.; Ciampor, F.; Arribas, J.; Pastorek, J.; Pastorekova, S. Ectodomain shedding of the hypoxia-induced carbonic anhydrase IX is a metalloprotease-dependent process regulated by TACE/ADAM17 (2005), Br. J. Cancer, 93, 1267-1276.
[Bergmeier 2004] Bergmeier, W.; Piffath, C.L.; Cheng, G.; Dole, V.S.; Zhang, Y.; von Andrian, U.H.; Wagner, D.D. Tumor necrosis factor-alpha-converting enzyme (ADAM17) mediates GPIba shedding from platelets in vitro and in vivo (2004), Circ. Res., 95, 677-683.
[Allinson 2004] Allinson, T.M.; Parkin, E.T.; Condon, T.P.; Schwager, S.L.; Sturrock, E.D.; Turner, A.J.; Hooper, N.M. The role of ADAM10 and ADAM17 in the ectodomain shedding of angiotensin converting enzyme and the amyloid precursor protein (2004), Eur. J. Biochem., 271, 2539-2547.
[Hinkle 2004] Hinkle, C.L.; Sunnarborg, S.W.; Loiselle, D.; Parker, C.E.; Stevenson, M.; Russell, W.E.; Lee, D.C. Selective roles for tumor necrosis factor alpha-converting enzyme/ADAM17 in the shedding of the epidermal growth factor receptor ligand family: The juxtamembrane stalk determines cleavage efficiency (2004), J. Biol. Chem., 279, 24179-24188.
[Cruz 2004] Cruz, A.C.; Frank, B.T.; Edwards, S.T.; Dazin, P.F.; Peschon, J.J.; Fang, K.C. Tumor necrosis factor-alpha-converting enzyme controls surface expression of c-Kit and survival of embryonic stem cell-derived mast Cells (2004), J. Biol. Chem., 279, 5612-5620.
[Lukacova 2005] Lukacova, V.; Zhang, Y.; Kroll, D.M.; Raha, S.; Comez, D.; Balaz, S. A comparison of the binding sites of matrix metalloproteinases and tumor necrosis factor-alpha converting enzyme: implications for selectivity (2005), J. Med. Chem., 48, 2361-2370.
[Wang 2006] Wang, Y.; Sul, H.S. Ectodomain shedding of preadipocyte factor 1 (Pref-1) by tumor necrosis factor alpha converting enzyme (TACE) and inhibition of adipocyte differentiation (2006), Mol. Cell. Biol., 26, 5421-5435.
[Canault 2007] Canault, M.; Leroyer, A.S.; Peiretti, F.; Leseche, G.; Tedgui, A.; Bonardo, B.; Alessi, M.; Boulanger, C.M.; Nalbone, G. Microparticles of human atherosclerotic plaques enhance the shedding of the tumor necrosis factor-alpha converting enzyme/ADAM17 substrates, tumor necrosis factor and tumor necrosis factor receptor-1 (2007), Am. J. Pathol., 171, 1713-1723.
[Huang 2007] Huang, A.; Joseph-McCarthy, D.; Lovering, F.; Sun, L.; Wang, W.; Xu, W.; Zhu, Y.; Cui, J.; Zhang, Y.; Levin, J.I. Structure-based design of TACE selective inhibitors: Manipulations in the S1-S3 pocket (2007), Bioorg. Med. Chem., 15, 6170-6181.
[Chun 2008] Chun, K.; Park, S.; Kim, H.M.; Choi, Y.; Kim, M.; Park, C.; Joe, B.; Chun, T.G.; Choi, H.; Lee, H.; Hong, S.H.; Kim, M.S.; Nam, K.; Han, G. Chromen-based TNF-alpha converting enzyme (TACE) inhibitors: Design, synthesis, and biological evaluation (2008), Bioorg. Med. Chem., 16, 530-535.
[Walcheck 2006] Walcheck, B.; Herrera, A.H.; St.Hill, C.; Mattila, P.E.; Whitney, A.R.; De Leo, F.R. ADAM17 activity during human neutrophil activation and apoptosis (2006), Eur. J. Immunol., 36, 968-976.
[Schaff 2008] Schaff, U.; Mattila, P.E.; Simon, S.I.; Walcheck, B. Neutrophil adhesion to E-selectin under shear promotes the redistribution and co-clustering of ADAM17 and its proteolytic substrate L-selectin (2008), J. Leukocyte Biol., 83, 99-105.
[Qu 2007] Qu, D.; Wang, Y.; Esmon, N.L.; Esmon, C.T. Regulated endothelial protein C receptor shedding is mediated by tumor necrosis factor-alpha converting enzyme/ADAM17 (2007), J. Thromb. Haemost., 5, 395-402.
[Obeid 2007] Obeid, D.; Nguyen, J.; Lesavre, P.; Bauvois, B. Differential regulation of tumor necrosis factor-alpha-converting enzyme and angiotensin-converting enzyme by type I and II interferons in human normal and leukemic myeloid cells (2007), Oncogene, 26, 102-110.
[Solomon 2007] Solomon, A.; Akabayov, B.; Frenkel, A.; Milla, M.E.; Sagi, I. Key feature of the catalytic cycle of TNF-alpha converting enzyme involves communication between distal protein sites and the enzyme catalytic core (2007), Proc. Natl. Acad. Sci. USA, 104, 4931-4936.
[Ingram 2006] Ingram, R.N.; Orth, P.; Strickland, C.L.; Le, H.V.; Madison, V.; Beyer, B.M. Stabilization of the autoproteolysis of TNF-alpha converting enzyme (TACE) results in a novel crystal form suitable for structure-based drug design studies (2006), Protein Eng., 19, 155-161.
[Mazzola 2008] Mazzola, R.D.; Zhu, Z.; Sinning, L.; McKittrick, B.; Lavey, B.; Spitler, J.; Kozlowski, J.; Neng-Yang, S.; Zhou, G.; Guo, Z.; Orth, P.; Madison, V.; Sun, J.; Lundell, D.; Niu, X. Discovery of novel hydroxamates as highly potent tumor necrosis factor-alpha converting enzyme inhibitors, Part II Optimization of the S3 pocket (2008), Bioorg. Med. Chem. Lett., 18, 5809-5814.
[Serwin 2008] Serwin, A.B.; Sokolowska, M.; Dylejko, E.; Chodynicka, B. Tumour necrosis factor (TNF-alpha) alpha converting enzyme and soluble TNF-alpha receptor type 1 in psoriasis patients in relation to the chronic alcohol consumption (2008), J. Eur. Acad. Dermatol. Venereol., 22, 712-717.
[Zhu 2008] Zhu, Z.; Mazzola, R.; Sinning, L.; McKittrick, B.; Niu, X.; Lundell, D.; Sun, J.; Orth, P.; Guo, Z.; Madison, V.; Ingram, R.; Beyer, B.M. Discovery of novel hydroxamates as highly potent tumor necrosis factor-alpha converting enzyme inhibitors: Part I--discovery of two binding modes (2008), J. Med. Chem., 51, 725-736.
[Morange 2008] Morange, P.E.; Tregouet, D.A.; Godefroy, T.; Saut, N.; Bickel, C.; Rupprecht, H.J.; Lackner, K.; Barbaux, S.; Poirier, O.; Peiretti, F.; Nalbone, G.; Juhan-Vague, I.; Blankenberg, S.; Tiret, L. Polymorphisms of the tumor necrosis factor-alpha (TNF) and the TNF-alpha converting enzyme (TACE/ADAM17) genes in relation to cardiovascular mortality: the AtheroGene study (2008), J. Mol. Med., 86, 1153-1161.
[Hung 2008] Hung, T.H.; Chen, S.F.; Hsieh, C.C.; Hsu, J.J.; Li, M.J.; Yeh, Y.L.; Hsieh, T.T. Tumor necrosis factor-alpha converting enzyme in the human placenta throughout gestation (2008), Reprod. Sci., 15, 195-209.
[Willems 2010] Willems, S.H.; Tape, C.J.; Stanley, P.L.; Taylor, N.A.; Mills, I.G.; Neal, D.E.; McCafferty, J.; Murphy, G. Thiol isomerases negatively regulate the cellular shedding activity of ADAM17 (2010), Biochem. J., 428, 439-450.
[Peng 2010] Peng, M.; Guo, S.; Yin, N.; Xue, J.; Shen, L.; Zhao, Q.; Zhang, W. Ectodomain shedding of Fcalpha receptor is mediated by ADAM10 and ADAM17 (2010), Immunology, 130, 83-91.
[Brill 2009] Brill, A.; Chauhan, A.K.; Canault, M.; Walsh, M.T.; Bergmeier, W.; Wagner, D.D. Oxidative stress activates ADAM17/TACE and induces its target receptor shedding in platelets in a p38-dependent fashion (2009), Cardiovasc. Res., 84, 137-144.
[Yin 2009] Yin, J.; Yu, F. ERK1/2 mediate wounding- and G-protein-coupled receptor ligands -induced EGFR activation via regulating ADAM17 and HB-EGF shedding (2009), Invest. Ophthalmol. Vis. Sci., 50, 132-139.
[Boutet 2009] Boutet, P.; Agüera-Gonzalez, S.; Atkinson, S.; Pennington, C.; Edwards, D.; Murphy, G.; Reyburn, H.; Valés-Gómez, M. Cutting edge: The metalloproteinase ADAM17/TNF-alpha-converting enzyme regulates proteolytic shedding of the MHC class I-related chain B protein (2009), J. Immunol., 182, 49-53.
[Wang 2010] Wang, Y.; Zhang, A.C.; Ni, Z.; Herrera, A.; Walcheck, B. ADAM17 activity and other mechanisms of soluble L-selectin production during death receptor-induced leukocyte apoptosis (2010), J. Immunol., 184, 4447-4454.
[Vahdat 2010] Vahdat, A.M.; Reiners, K.S.; Simhadri, V.L.; Eichenauer, D.A.; Boell, B.; Chalaris, A.; Simhadri, V.R.; Wiegmann, K.; Krell, H.W.; Rose-John, S.; Engert, A.; von Strandmann, E.P.; Hansen, H.P. TNF-alpha-converting enzyme (TACE/ADAM17)-dependent loss of CD30 induced by proteasome inhibition through reactive oxygen species (2010), Leukemia, 24, 51-57.
[Yu 2010] Yu, W.; Tong, L.; Kim, S.; Wong, M.; Chen, L.; Yang, D.; Shankar, B.; Lavey, B.; Zhou, G.; Kosinski, A.; Rizvi, R.; Li, D.; Feltz, R.; Piwinski, J.; Rosner, K.; Shih, N.; Siddiqui, M.; Guo, Z.; Orth, P.; Shah, H.; Sun, J.; Umland, S.; Lundell, D.; Niu, X. Biaryl substituted hydantoin compounds as TACE inhibitors (2010), Bioorg. Med. Chem. Lett., 20, 5286-5289.
[Lee 2011] Lee, J.H.; Choi, Y.J.; Heo, S.H.; Lee, J.M.; Cho, J.Y. Tumor necrosis factor-alpha converting enzyme (TACE) increases RANKL expression in osteoblasts and serves as a potential biomarker of periodontitis (2011), BMB Rep., 44, 473-477.
[Baumgart 2010] Baumgart, A.; Seidl, S.; Vlachou, P.; Michel, L.; Mitova, N.; Schatz, N.; Specht, K.; Koch, I.; Schuster, T.; Grundler, R.; Kremer, M.; Fend, F.; Siveke, J.; Peschel, C.; Duyster, J.; Dechow, T. ADAM17 regulates epidermal growth factor receptor expression through the activation of Notch1 in non-small cell lung cancer (2010), Cancer Res., 70, 5368-5378.
[Zhao 2011] Zhao, Y.; Yu, J.; Gu, J.; Huang, W. The evaluation of inhibitive effectiveness of the tumour necrosis factor-alpha converting enzyme selective inhibitors by HPLC (2011), J. Enzyme Inhib. Med. Chem., 26, 181-187.
[Malapeira 2011] Malapeira, J.; Esselens, C.; Bech-Serra, J.; Canals, F.; Arribas, J. ADAM17 (TACE) regulates TGFbeta signaling through the cleavage of vasorin (2011), Oncogene, 30, 1912-1922.
[Vahidi 2014] Vahidi, A.; Glenn, G.; Van Der Geer, P. Identification and mutagenesis of the TACE and gamma-secretase cleavage sites in the colony-stimulating factor 1 receptor (2014), Biochem. Biophys. Res. Commun., 450, 782-787.
[Wang 2013] Wang, Y.; Wu, J.; Newton, R.; Bahaie, N.; Long, C.; Walcheck, B. ADAM17 cleaves CD16b (FcgammaRIIIb) in human neutrophils (2013), Biochim. Biophys. Acta, 1833, 680-685.
[Minond 2012] Minond, D.; Cudic, M.; Bionda, N.; Giulianotti, M.; Maida, L.; Houghten, R.; Fields, G. Discovery of novel inhibitors of a disintegrin and metalloprotease 17 (ADAM17) using glycosylated and non-glycosylated substrates (2012), J. Biol. Chem., 287, 36473-36487.
[Rizza 2015] Rizza, S.; Copetti, M.; Cardellini, M.; Menghini, R.; Pecchioli, C.; Luzi, A.; Di Cola, G.; Porzio, O.; Ippoliti, A.; Romeo, F.; Pellegrini, F.; Federici, M. A score including ADAM17 substrates correlates to recurring cardiovascular event in subjects with atherosclerosis (2015), Atherosclerosis, 239, 459-464 .
[Duesterhoeft 2015] Duesterhoeft, S.; Michalek, M.; Kordowski, F.; Oldefest, M.; Sommer, A.; Roeseler, J.; Reiss, K.; Groetzinger, J.; Lorenzen, I. Extracellular juxtamembrane segment of ADAM17 interacts with membranes and is essential for its shedding activity (2015), Biochemistry, 54, 5791-5801 .
[Groth 2016] Groth, E.; Pruessmeyer, J.; Babendreyer, A.; Schumacher, J.; Pasqualon, T.; Dreymueller, D.; Higashiyama, S.; Lorenzen, I.; Groetzinger, J.; Cataldo, D.; Ludwig, A. Stimulated release and functional activity of surface expressed metalloproteinase ADAM17 in exosomes (2016), Biochim. Biophys. Acta, 1863, 2795-2808 .
[Qian 2016] Qian, M.; Shen, X.; Wang, H. The distinct role of ADAM17 in APP proteolysis and microglial activation related to Alzheimer's disease (2016), Cell. Mol. Neurobiol., 36, 471-482 .
[Arai 2018] Arai, J.; Goto, K.; Tanoue, Y.; Ito, S.; Muroyama, R.; Matsubara, Y.; Nakagawa, R.; Kaise, Y.; Lim, L.A.; Yoshida, H.; Kato, N. Enzymatic inhibition of MICA sheddase ADAM17 by lomofungin in hepatocellular carcinoma cells (2018), Int. J. Cancer, 143, 2575-2583 .
[Li 2019] Li, W.; Wang, D.; Sun, X.; Zhang, Y.; Wang, L.; Suo, J. ADAM17 promotes lymph node metastasis in gastric cancer via activation of the Notch and Wnt signaling pathways (2019), Int. J. Mol. Med., 43, 914-926 .
[Pavlenko 2019] Pavlenko, E.; Cabron, A.; Arnold, P.; Dobert, J.; Rose-John, S.; Zunke, F. Functional characterization of colon cancer-associated mutations in ADAM17 Modifications in the pro-domain interfere with trafficking and maturation (2019), Int. J. Mol. Sci., 20, E2198 .
[Yoneyama 2017] Yoneyama, T.; Gorry, M.; Miller, M.; Gaither-Davis, A.; Lin, Y.; Moss, M.; Griffith, L.; Lauffenburger, D.; Stabile, L.; Herman, J.; Vujanovic, N. Modification of proteolytic activity matrix analysis (PrAMA) to measure ADAM10 and ADAM17 sheddase activities in cell and tissue lysates (2017), J. Cancer, 8, 3916-3932 .
[Knapinska 2015] Knapinska, A.M.; Dreymuller, D.; Ludwig, A.; Smith, L.; Golubkov, V.; Sohail, A.; Fridman, R.; Giulianotti, M.; LaVoi, T.M.; Houghten, R.A.; Fields, G.B.; Minond, D. SAR studies of exosite-binding substrate-selective inhibitors of a disintegrin and metalloprotease 17 (ADAM17) and application as selective in vitro probes (2015), J. Med. Chem., 58, 5808-5824 .